# SCF-FBW7
Type: complex
Organism: Homo sapiens
Identifier: SIGNOR-C135
Members: SKP1, CUL1, FBXW7

Curated causal relations that act on it:
- CDC34 (Ubiquitin-conjugating enzyme E2 R1) up-regulates the activity of SCF-FBW7 (complex) by binding.
  Evidence (PMID 25425648; Homo sapiens): The ubiquitin-conjugating enzyme Cdc34 and ubiquitin ligase SCF are capable of building polyubiquitin chains onto protein substrates both rapidly and processively; this may be explained at least in part by the atypically fast rate of Cdc34 and SCF association.Here, we use protein cross-linking to demonstrate that the Cdc34-SCF interaction occurs in multiple conformations, where several residues from the Cdc34 acidic tail are capable of contacting a broad region of the SCF basic canyon. Similar patterns of cross-linking are also observed between Cdc34 and the Cul1 paralog Cul2, implicating the same mechanism for the Cdc34-SCF interaction in other members of the cullin-RING ubiquitin ligases.
- FBXO7 (F-box only protein 7) up-regulates the activity of SCF-FBW7 (complex) by binding.
  Evidence (PMID 15145941; Homo sapiens, HEK-293 cell): We show here that Fbx7, an F-box protein without WD repeats and leucine-rich repeats, is required for the proteasome-mediated proteolysis of the hepatoma up-regulated protein (HURP).Thus, Fbx7 is a functional adaptor of the SCF complex with a proline-rich region as the substrate-binding module. Depletion of Fbx7 by small interfering RNA leads to depression of HURP ubiquitination and accumulation of HURP abundance. In the SCFFbx7 complex, Fbx7 recruits HURP through its C-terminal proline-rich region in a Cdk1-cyclin B-phosphorylation dependent manner.
- CUL1 (Cullin-1) is a component of SCF-FBW7 (complex).
  Evidence (PMID 15340381; Homo sapiens): The F-box family of proteins — which are the substrate-recognition components of the Skp1–Cul1–F-box-protein (SCF) ubiquitin ligase — are important players in many mammalian functions.
- FBXW7 (F-box/WD repeat-containing protein 7) is a component of SCF-FBW7 (complex).
  Evidence (PMID 15340381; Homo sapiens): The F-box family of proteins — which are the substrate-recognition components of the Skp1–Cul1–F-box-protein (SCF) ubiquitin ligase — are important players in many mammalian functions.
- SKP1 (S-phase kinase-associated protein 1) is a component of SCF-FBW7 (complex).
  Evidence (PMID 15340381; Homo sapiens): The F-box family of proteins — which are the substrate-recognition components of the Skp1–Cul1–F-box-protein (SCF) ubiquitin ligase — are important players in many mammalian functions.